Synthesis and therapeutic mechanism of MFMP
PMC13255352

Possible Homo sapiens genes, matched automatically to the figure's text: GPX4, LPO, CGAS, HMGB1, GSDMD
